MAP1LC3C: pathway-derived functional interactions
Reactome functional interaction network. Organism: Homo sapiens.

MAP1LC3C is acted on by [activation] BECN1, CHMP2A, CHMP2B, CHMP3, CHMP4A, CHMP4B, CHMP4C, CHMP6, CHMP7, PIK3C3, PIK3R4, UVRAG.
MAP1LC3C is acted on by [catalysis] ATG4B.
MAP1LC3C is functionally linked, without direction, to [shared input] ATG7.